FBXO7: innate immunity interactions
Curated in InnateDB. Organism: Homo sapiens.

CUL1 interacts with FBXO7 (physical association). anti tag coimmunoprecipitation, epithelial cell, cervical cancer cell line, PMID 16278047; affinity chromatography technology, PMID 15145941; affinity chromatography technology, PMID 10531035; affinity chromatography technology, PMID 18495667; affinity chromatography technology, PMID 21145461; affinity chromatography technology, PMID 16278047; anti tag coimmunoprecipitation, epithelial cell, embryonic kidney cell line, PMID 21145461
FBXO7 interacts with BIRC2 (physical association). two hybrid, PMID 16510124; anti tag coimmunoprecipitation, kidney cell line, PMID 16510124; affinity chromatography technology, PMID 16510124; affinity chromatography technology, PMID 22212761
SKP1 interacts with FBXO7 (physical association). anti tag coimmunoprecipitation, epithelial cell, cervical cancer cell line, PMID 16278047; affinity chromatography technology, PMID 15145941; affinity chromatography technology, PMID 10531035; affinity chromatography technology, PMID 16278047; anti tag coimmunoprecipitation, PMID 20596027